cis-diammine(pyridine)chloroplatinum(II)
Homo sapiens, Comparative Toxicogenomics Database, MeSH C530333

Cis-diammine(pyridine)chloroplatinum(II) results in increased expression of mRNA:
- CDKN1A (PMID 21750216)

Cis-diammine(pyridine)chloroplatinum(II) results in increased phosphorylation of protein:
- CHEK2 (PMID 21750216)

Cis-diammine(pyridine)chloroplatinum(II) results in decreased expression of mRNA:
- ERCC1 (PMID 21750216)

Interactions in context:
- GSTP1 affects the susceptibility to cis-diammine(pyridine)chloroplatinum(II) (PMID 21750216)
- cis-diammine(pyridine)chloroplatinum(II) results in increased phosphorylation of and results in increased ubiquitination of H2AX protein (PMID 21750216)
- RAD50 affects the susceptibility to cis-diammine(pyridine)chloroplatinum(II) (PMID 21750216)
